2,3-Epoxymenaquinone (cpd21495) in ModelSEED biochemistry

formula C21H24O3, charge 0

Synonyms: Vitamin K2 2,3-epoxide

KEGG C20265

Consumed in:
- H2O + H+ + Gla protein + 2,3-Epoxymenaquinone <=> O2 + CO2 + Menaquinol + Gla protein precursor (rxn16837, EC 4.1.1.90)
- Dithiothreitol + 2,3-Epoxymenaquinone <=> H2O + Oxidized dithiothreitol + mql7 (rxn16838, EC 1.1.4.1)